Organism: Homo sapiens
Source: UniProt tissue, tissue

Members (5):
CHST5, HKDC1, LAMA4, NOXO1, OSBPL7

Category: Large intestines